Pathway: protein lipoylation via endogenous pathway
Organism: Aquifex aeolicus (strain VF5)

Class: Protein modification

Sub-pathway: protein N(6)-(lipoyl)lysine from octanoyl-[acyl-carrier-protein]
Step 2 of 2: Lipoyl synthase, gene lipA (aq_1355), UniProt O67368, EC 2.8.1.8
  [[Fe-S] cluster scaffold protein carrying a second [4Fe-4S](2+) cluster] + N(6)-octanoyl-L-lysyl-[protein] + 2 oxidized [2Fe-2S]-[ferredoxin] + 2 S-adenosyl-L-methionine + 4 H(+) = [[Fe-S] cluster scaffold protein] + N(6)-[(R)-dihydrolipoyl]-L-lysyl-[protein] + 4 Fe(3+) + 2 hydrogen sulfide + 2 5'-deoxyadenosine + 2 L-methionine + 2 reduced [2Fe-2S]-[ferredoxin] [RHEA:16585]
  Cofactors: [4Fe-4S] cluster
  Location: Cytoplasm
  Evidence for the pathway: by sequence model
